Curated lipid reactions of one Homo sapiens enzyme (SwissLipids):

1. 1-hexadecanoyl-2-(9Z-octadecenoyl)-sn-glycero-3-phosphocholine + H2O => (9Z)-octadecenoate + H+ + 1-hexadecanoyl-sn-glycero-3-phosphocholine (RHEA:38780)
2. H2O + 1-hexadecanoyl-2-(9Z,12Z-octadecadienoyl)-sn-glycero-3-phosphoethanolamine => 1-hexadecanoyl-sn-glycero-3-phosphoethanolamine + (9Z,12Z)-octadecadienoate + H+ (RHEA:40816)

This is PLA2G10 (Group 10 secretory phospholipase A2, O15496), Homo sapiens.